VPS11 (vacuolar protein sorting 11 homolog (S. cerevisiae))
Signalling relations curated in SPIKE. Organism: Homo sapiens.

- Interacts with: TFAP2B (IP) [PMID 16169070]; MARK3 (IP) [PMID 16169070]; LSM1 (IP) [PMID 15231747, 16189514]; MON1A (IP) [PMID 16713569]; BCAR1 (IP) [PMID 16169070]